S-methylthiocitrulline
Mus musculus, Comparative Toxicogenomics Database, MeSH C086717

Interactions in context:
- [S-methylthiocitrulline results in decreased activity of NOS1 protein] which affects the susceptibility to Methamphetamine (PMID 11006970)
